Protein C anticoagulant and cytoprotective pathways
Protein C anticoagulant and cytoprotective pathways. John H Griffin, et al. Int J Hematol. ;95(4):333-345. PMC3413316, F1

(a) Physiologic activation of protein C (PC) by the thrombin (IIa)-thrombomodulin (TM) complex occurs on the surface of endothelial cells. IIa bound to TM activates PC, especially when PC is bound to the endothelial receptor (EPCR). Since protein C and APC have a similar affinity for EPCR, after activation APC can either dissociate from EPCR to exert anticoagulant activity or remain bound to EPCR where it might express multiple direct cellular activities (b). Dissociation of APC from EPCR allows expression of APC’s anticoagulant activity on cell membrane surfaces, various microparticles, or lipoproteins (e.g., High Density Lipoprotein). As an anticoagulant, APC cleaves the activated cofactors Va (fVa) and VIIIa (fVIIIa) to yield inactivated cofactors, fVi and fVIIIi. This proteolytic inactivation is enhanced by protein cofactors (e.g., protein S, factor V) and lipids cofactors (e.g., phosphatidylserine, cardiolipin, glucosylceramide, or HDL).(b) PAR1 mediates multiple cytoprotective effects of APC. In most, but not all, reported studies of APC’s beneficial effects of on endothelial cells, the cellular receptors EPCR and PAR1 are required. These cytoprotective effects include anti-apoptotic activities, anti-inflammatory activities, protection of endothelial barrier functions, and favorable alteration of gene expression profiles. This paradigm in which EPCR-bound APC activates PAR1 to initiate signaling is consistent with many in vitro and in vivo data. Localization of APC signaling in the caveolin-1 rich microdomains (caveolae) may help differentiate mechanisms for cytoprotective APC signaling versus proinflammatory thrombin signaling. Additional mechanisms for APC effects on cells may involve other receptors. These effects include APC anti-inflammatory effects on leukocytes or cytoprotective effects on dendritic cells and neurons. Other receptors may include PAR3, various integrins (e.g., Mac-1 (CD11b/CD18), β1 integrins, β3 integrins), S1P1, or apolipoprotein E receptor 2 (LRP8). This scheme is taken from Blood. (LO Mosnier et al. The cytoprotective protein C pathway. Blood 2007 109:3161–3172. © the American Society of Hematology)

Possible Mus musculus genes, matched automatically to the figure's text: tm, Apc, pc, lla
